Organism: Pseudoalteromonas tunicata D2
Source: RegPrecise 3
Regulator type: Transcription factor
Regulation mode: repressor (activator)
Size: 6 genes in 5 operons
Method: comparative genomics reconstruction; positions are relative to the first gene's start codon

Regulated operons:
Operon fadE
  Site: TAGTGGTCAGACCTCTA at -131 (score 5.6)
  fadE (PTD2_22672): Acyl-CoA dehydrogenase, short-chain specific (EC 1.3.99.2)
Operon fadI-fadJ
  Site: AACAGGTCAGACCTGTA at -32 (score 5.7)
  fadI (PTD2_11739): FadI component of anaerobic fatty acid oxidation complex
  fadJ (PTD2_11734): FadJ component of anaerobic fatty acid oxidation complex
Operon fadH
  Site: CAGAGGTATGACCAGTA at -33 (score 4.7)
  fadH (PTD2_19952): 2,4-dienoyl-CoA reductase [NADPH] (EC 1.3.1.34)
Operon fadE2
  Site: ATCTGGTCGGATGAGTT at -20 (score 4.3)
  fadE2 (PTD2_02811): Acyl-CoA dehydrogenase, short-chain specific (EC 1.3.99.2)
Operon tesB
  Site: AACTGGTCTGACCTTTT at -66 (score 5.1)
  tesB (PTD2_02881): Acyl-CoA thioesterase

Regulon: FadR regulon
Biological process: Fatty acid degradation
Effector: Palmitoyl-CoA; Oleoyl-CoA
Regulator family: GntR/Others
Regulator locus tag: PTD2_15602
Regulog: FadR - Alteromonadales
